MNXR168258: reaction in the MetaNetX namespace

Reaction: hexadecanoyl-CoA + hexadecasphinganine = N-hexadecanoylhexadecasphinganine + H(+) + CoA
Mass and charge balanced.

The same reaction in each source database:
- Rhea 43040: hexadecasphinganine + hexadecanoyl-CoA = N-hexadecanoylhexadecasphinganine + CoA + H(+)
